Candidate Mus musculus genes, from OCR of the figure and alias matching: Fasl, Fas, Fadd

Caption: Astragaloside IV appear to block the cleavage of procaspase-8. As a result of the actions of Astragaloside IV, the release of Cyt c is inhibited, resulting in decreases of procaspase-9 and caspase-3. These activities lead to inhibition of apoptosis in hair keratinocyte. Fas/Fas L, Fas/Fas ligand; Cyt c, cytochrome c.
Paper: Beneficial Effects of Astragaloside IV for Hair Loss via Inhibition of Fas/Fas L-Mediated Apoptotic Signaling. Mi Hye Kim, et al. PLoS One. 2014;9(3):e92984. PMC3968031, F6
Pathway figure: Beneficial Effects of Astragaloside IV for Hair Loss via Inhibition of Fas/Fas L-Mediated Apoptotic Signaling
